Possible Homo sapiens genes, matched automatically to the figure's text: LATS1, LATS2, TEAD1, TEAD2, TEAD4, TEAD3

Caption: RP1-59D14.5 targets miR-147a/LATS1/2 axis as a ceRNA or recruits HUR to upregulate CK1 which could phosphorylate YAP and then recruit βTrCP to promote YAP degradation, consequently activating the Hippo signaling pathway in PCa cell.
Paper: RP1-59D14.5 triggers autophagy and represses tumorigenesis and progression of prostate cancer via activation of the Hippo signaling pathway. Bing Zhong, et al. Cell Death Dis. 2022 May;13(5):458. PMC9106715, F8
Pathway figure: Working model displays the mechanism of which RP1-59D14.5-modulated PCa tumorigenesis and progression
